# Purine metabolism and pyrimidine metabolism: reactions of human microbiome metabolites

Source: MiMeDB, the Microbial Metabolites Database

## Reactions (main precursor => main product)
Cytidine triphosphate => Cytidine monophosphate; enzyme: Inosine triphosphate pyrophosphatase; found in 29 microbes, among them Scheffersomyces stipitis, Pyricularia oryzae, Coprinopsis cinerea, Podospora anserina, Histoplasma capsulatum, Candida albicans, Fusarium vanettenii, Aspergillus nidulans, Tuber melanosporum, Encephalitozoon intestinalis, Puccinia graminis, Colletotrichum graminicola, Batrachochytrium dendrobatidis, Saccharomyces cerevisiae, Parastagonospora nodorum, Neurospora crassa, Chaetomium globosum, Aspergillus oryzae, Ustilago maydis, Aspergillus fumigatus, Cryptococcus neoformans, Debaryomyces hansenii, Yarrowia lipolytica, Kluyveromyces lactis, Candida glabrata, Eremothecium gossypii, Encephalitozoon cuniculi, Schizosaccharomyces pombe; source RHEA